Enoylpimeloyl-ACP-methyl-esters (cpd27021) in ModelSEED biochemistry

formula C22H36N3O11PR2S, charge 0; SMILES *[NH2+][C@@H](COP(=O)([O-])OCC(C)(C)[C@@H](O)C(=O)NCCC(=O)NCCSC(=O)/C=C/CCCC(=O)OC)C(*)=O

Synonyms: a (2E)-enoylpimeloyl-[acp] methyl ester; an enoylpimeloyl-[acp] methyl ester; an enoylpimeloyl-[acyl-carrier protein] methyl ester; an enoylpimelyl-[acp] methyl ester; an enoylpimelyl-[acyl-carrier protein] methyl ester

MetaCyc Enoylpimeloyl-ACP-methyl-esters

Formed in:
- 3-hydroxypimeloyl-ACP-methyl-esters <=> H2O + Enoylpimeloyl-ACP-methyl-esters (rxn21862, EC 4.2.1.59)
- NAD + Pimelyl-[acyl-carrier protein] methyl ester <=> NADH + H+ + Enoylpimeloyl-ACP-methyl-esters (rxn45550)
Consumed in:
- NADPH + H+ + Enoylpimeloyl-ACP-methyl-esters <=> NADP + Pimelyl-[acyl-carrier protein] methyl ester (rxn21863, EC 1.3.1.10)